Arginine and proline metabolism in Cereibacter sphaeroides
Subsystem of Imam2011_RhodobacterSphaeroides_MetabolicNetwork (BioModels MODEL1106220000), a genome-scale metabolic model of Cereibacter sphaeroides. It holds 29 reactions and 28 genes.

reaction | equation | compartment | EC | gene rule | PMID
RXN0083: hypothetical protein/gamma-glutamylputrescine oxidase | gamma-L-Glutamylputrescine + H2O + Oxygen -> gamma-Glutamyl-gamma-aminobutyraldehyde + NH3 + H2O2 | cytosol | - | RSP_0378 | -
RXN0084: gamma-glutamyl-gamma-aminobutyraldehyde dehydrogenase | gamma-Glutamyl-gamma-aminobutyraldehyde + NAD + H2O <-> gamma-Glutamyl-gamma-aminobutyrate + NADH + 2 H | cytosol | - | RSP_3533 | -
RXN1099 | gamma-Glutamyl-gamma-aminobutyrate + H2O -> 4-Aminobutanoate + L-Glutamate | cytosol | - | RSP_0244 | -
RXN0088: gamma-glutamyl kinase | ATP + L-Glutamate -> ADP + L-Glutamyl5-phosphate | cytosol | - | RSP_3823 | -
RXN0089: gamma-glutamyl phosphate reductase | L-Glutamate5-semialdehyde + Orthophosphate + NADP <-> L-Glutamyl5-phosphate + NADPH + H | cytosol | - | RSP_3824 | -
RXN0094: bifunctional ornithine acetyltransferase/N-acetylglutamate synthase protein | N-Acetylornithine + L-Glutamate <-> L-Ornithine + N-Acetyl-L-glutamate | cytosol | - | RSP_1167 | -
RXN0074: ornithine cyclodeaminase | L-Ornithine <-> L-Proline + NH3 | cytosol | - | RSP_0854 | -
RXN0086: pyrroline-5-carboxylate reductase | L-Proline + NAD <-> (S)-1-Pyrroline-5-carboxylate + NADH + 2 H | cytosol | - | RSP_3364 | -
RXN0090: putative proline racemase | L-Proline <-> D-Proline | cytosol | - | RSP_3519 | -
RXN0075: arginase | L-Arginine + H2O <-> L-Ornithine + Urea | cytosol | - | RSP_2632 | -
RXN0080: putative ornithine decarboxylase | L-Ornithine + H -> Putrescine + CO2 | cytosol | - | RSP_1991 | -
RXN0079: agmatinase | Agmatine + H2O <-> Putrescine + Urea | cytosol | - | RSP_3743 or RSP_2909 | -
RXN0076: urease | Urea + H2O + 2 H -> CO2 + 2 NH3 | cytosol | - | RSP_6111 and RSP_0308 and RSP_0309 | -
RXN1343 | Putrescine + L-Aspartate4-semialdehyde + NADPH + H <-> Carboxyspermidine + H2O + NADP | cytosol | - | ? | -
RXN0082: putative carboxynorspermidine decarboxylase protein | Carboxyspermidine + H -> Spermidine + CO2 | cytosol | - | RSP_1474 | -
RXN0100: acetylornithine deacetylase | N-Acetylornithine + H2O <-> Acetate + L-Ornithine | cytosol | - | RSP_0237 or RSP_3695 | -
RXN0101: acetylornithine deacetylase | N-Acetyl-L-citrulline + H2O <-> Acetate + L-Citrulline | cytosol | - | RSP_0237 or RSP_3695 | -
RXN0091: argininosuccinate synthase | ATP + L-Citrulline + L-Aspartate <-> AMP + Diphosphate + N-(L-Arginino)succinate + H | cytosol | - | RSP_1212 | -
RXN0092: argininosuccinate lyase | N-(L-Arginino)succinate <-> Fumarate + L-Arginine | cytosol | - | RSP_0726 or RSP_3955 | -
RXN1252: L-arginine carboxy-lyase (agmatine-forming) | L-Arginine + H -> Agmatine + CO2 | cytosol | - | ? | -
RXN1082: ornithine carbamoyltransferase | Carbamoylphosphate + L-Ornithine -> Orthophosphate + L-Citrulline + H | cytosol | - | RSP_2009 | -
RXN0096: acetylglutamate kinase | ATP + N-Acetyl-L-glutamate -> ADP + N-Acetyl-L-glutamate5-phosphate | cytosol | - | RSP_1068 | -
RXN0097: N-acetyl-gamma-glutamyl-phosphate reductase | N-Acetyl-L-glutamate5-semialdehyde + Orthophosphate + NADP <-> N-Acetyl-L-glutamate5-phosphate + NADPH + H | cytosol | - | RSP_2946 | -
RXN0095: bifunctional ornithine acetyltransferase/N-acetylglutamate synthase protein | Acetyl-CoA + L-Glutamate -> CoA + N-Acetyl-L-glutamate + H | cytosol | - | RSP_1167 | -
RXN0098: acetylornithine transaminase | N-Acetylornithine + 2-Oxoglutarate <-> N-Acetyl-L-glutamate5-semialdehyde + L-Glutamate | cytosol | - | RSP_2008 or RSP_1494 | -
RXN0099: acetylornithine transaminase | N-Succinyl-LL-2,6-diaminoheptanedioate + 2-Oxoglutarate <-> N-Succinyl-2-L-amino-6-oxoheptanedioate + L-Glutamate | cytosol | - | RSP_2008 or RSP_1494 | -
RXN0087: pyrroline-5-carboxylate reductase | trans-4-Hydroxy-L-proline + NAD <-> L-1-Pyrroline-3-hydroxy-5-carboxylate + NADH + 2 H | cytosol | - | RSP_3364 | -
RXN1355 | L-4-Hydroxyglutamatesemialdehyde -> L-1-Pyrroline-3-hydroxy-5-carboxylate + H2O + H | cytosol | - | none (spontaneous) | -
RXN1356 | L-Glutamate5-semialdehyde -> (S)-1-Pyrroline-5-carboxylate + H + H2O | cytosol | - | none (spontaneous) | -

Genes: RSP_0854, RSP_2632, RSP_6111, RSP_0308, RSP_0309, RSP_3743, RSP_2909, RSP_1991, RSP_1474, RSP_0378, RSP_3533, RSP_3364, RSP_3823, RSP_3824, RSP_3519, RSP_1212, RSP_0726, RSP_3955, RSP_1167, RSP_1068, RSP_2946, RSP_2008, RSP_1494, RSP_0237, RSP_3695, RSP_2009, RSP_0244, ?